MNXR104505: Squalene 2 3 epoxide endoplamic reticular transport

Reaction: (S)-2,3-epoxysqualene [side 1] = (S)-2,3-epoxysqualene [side 2]
Mass and charge balanced. Transport between compartments.

The same reaction in each source database:
- BiGG SQ23EPXter (Squalene 2 3 epoxide endoplamic reticular transport): S  Squalene 2 3 epoxide C30H50O [cytosol] = S  Squalene 2 3 epoxide C30H50O [endoplasmic reticulum]
- ModelSEED rxn09640 (Squalene-2,3-epoxide endoplamic reticular transport; SQ23EPXter; Squalene-2,3-epoxide transport): Squalene 2,3-oxide [outside] = Squalene 2,3-oxide [inside]
